adenosine nucleotides degradation I

Organism: Arabidopsis thaliana
Source: AraCyc 15.0

Identifier: PWY-6596
Synonyms: purine nucleotide catabolism
Pathway class: Adenosine Nucleotide Degradation
Linked pathways: urate -> urate degradation to allantoin I
Evidence: experimental
References: PMID 14726515, 9414545

Summary:
General Background

The distinction between nucleoside degradation and salvage is not always straight forward. A general rule is that degradation pathways start with the nucleotide forms and convert them to simpler forms, eventually leading to complete mineralization, while salvage pathways start with either the nucleoside or the free base form, and convert those to the nucleotide forms.

Nucleotide recycling is achieved by a combination of both types - a nucleotide is partially degraded via a degradation pathway, but the products are shuttled into a salvage pathway rather then towrds complete mineralization.

About This Pathway

In most plants, purine nucleotides are completely degraded to CO2 and ammonia via the ureides S-allantoin and allantoate. This degradation proceeds via the intermediates xanthine and urate.

The initial step of AMP degradation is the conversion of AMP to IMP, which is converted to xanthine in two alternative routes, via xanthosine or hypoxanthine. 

The product of this pathway, urate, is converted to to S-allantoin as described in urate degradation to allantoin.

The plant pathway is very similar to that found in mammals. However, mammals do not have the enzyme guanosine deaminase (EC 3.5.4.15) [PMID 14725335] (see purine nucleotides degradation II (aerobic)).

Steps:
1. H+ + AMP + H2O => IMP + ammonium (EC 3.5.4.17, 3.5.4.6; AMP-DEAMINASE-RXN)
   enzyme: AMP deaminase, encoded by AT2G38280.1; evidence: computational, experimental, PMID 15918887
2. H2O + NAD+ + IMP <=> H+ + XMP + NADH (EC 1.1.1.205; IMP-DEHYDROG-RXN)
   enzyme: IMP dehydrogenase, encoded by AT1G79470.1, AT1G16350.1; evidence: computational
3. XMP + H2O => xanthosine + phosphate (EC 3.1.3.5; XMPXAN-RXN)
   enzyme: XMP phosphohydrolase, encoded by AT2G23890.2; evidence: computational
4. xanthosine + H2O => D-ribofuranose + xanthine (EC 3.2.2.1; RXN0-363)
   enzyme: xanthosine nucleosidase, encoded by URH1 (AT2G36310.1); Km xanthosine 1690 µM; evidence: experimental, PMID 21235647. Note: The maximal catalytic activity for xanthosine is 3.02 mmol mg^-1 protein hr -1 [PMID 21235647].
5. IMP + H2O => inosine + phosphate (EC 3.1.3.99, 3.1.3.5; RXN-7607)
   enzyme: inosine-5'-phosphate phosphohydrolase, encoded by AT2G23890.2; evidence: computational
   follows step 1
6. inosine + H2O => D-ribofuranose + hypoxanthine (EC 3.2.2.2; INOSINE-NUCLEOSIDASE-RXN)
   enzyme: inosine nucleosidase, encoded by NSH2 (AT1G05620.1); located in cytosol; evidence: experimental, PMID 21235647
   enzyme: inosine nucleosidase, encoded by AT5G18890.1, AT5G18870.1; evidence: computational
   enzyme: inosine nucleosidase, encoded by URH1 (AT2G36310.1); evidence: experimental, PMID 19293370
   enzyme: inosine nucleosidase, encoded by NSH3 (AT5G18860.1); located in extracellular space, cell wall (sensu Viridiplantae); evidence: experimental, PMID 21235647
   enzyme: inosine nucleosidase, encoded by URH1 (AT2G36310.1); Km inosine 1400 µM; evidence: experimental, PMID 19293370
7. hypoxanthine + NAD+ + H2O => xanthine + NADH + H+ (EC 1.17.1.4; RXN-7682)
   enzyme: hypoxanthine dehydrogenase, encoded by AT4G34890.1; inhibited by allopurinol, potassium cyanide, p-hydroxymercuribenzoate; evidence: experimental, PMID 14726515
   enzyme: xanthine dehydrogenase, encoded by AT4G34890.1; inhibited by p-hydroxymercuribenzoate, allopurinol, potassium cyanide; evidence: experimental, PMID 14726515
   enzyme: xanthine dehydrogenase, encoded by AT4G34900.1; evidence: computational
8. H2O + NAD+ + xanthine => urate + NADH + H+ (EC 1.17.1.4; RXN0-901)
   enzyme: xanthine dehydrogenase, encoded by AT3G04390.1, AT4G31196.1, AT4G37500.1, AT4G02180.1, AT4G34900.1; evidence: computational
   enzyme: xanthine dehydrogenase, encoded by AT4G34890.1; evidence: experimental, PMID 14726515
   enzyme: xanthine dehydrogenase, encoded by AT4G34890.1; inhibited by allopurinol, potassium cyanide, p-hydroxymercuribenzoate; evidence: experimental, PMID 14726515
   follows step 4

Genes (21): FAC1, AT1G79470, AT1G16350, AT2G23890, URH1, URH2, NSH4, NSH3, NSH5, XDH1, XDH2, AT3G04390, AT4G31196, AT4G37500, AT4G02180, AT2G38680, AT4G14930, AT1G75210, AT5G48960, AT1G72880, SAL1
